MNXR108221: ATP:[3-methyl-2-oxobutanoate dehydrogenase (lipoamide)] phosphotransferase

Reaction: H(+) + ATP + [3-Methyl-2-oxobutanoate dehydrogenase (2-methylpropanoyl-transferring)] = ADP + [3-Methyl-2-oxobutanoate dehydrogenase (2-methylpropanoyl-transferring)] phosphate
Mass and charge balanced.
Compounds:
- H(+) (MNXM1; mnx:PROTON), H, charge 1, SMILES [H+]
- ATP (MNXM3; chebi:30616), C10H12N5O13P3, charge -4, SMILES NC1=NC=NC2=C1N=CN2[C@@H]1O[C@H](COP(=O)([O-])OP(=O)([O-])OP(=O)([O-])[O-])[C@@H](O)[C@H]1O
- [3-Methyl-2-oxobutanoate dehydrogenase (2-methylpropanoyl-transferring)] (MNXM96099; keggC:C04726), C4H6N2O3*2, charge 0, SMILES [*]NC(=O)[C@H](CO)NC([*])=O
- ADP (MNXM40333; chebi:456216), C10H12N5O10P2, charge -3, SMILES NC1=NC=NC2=C1N=CN2[C@@H]1O[C@H](COP(=O)([O-])OP(=O)([O-])[O-])[C@@H](O)[C@H]1O
- [3-Methyl-2-oxobutanoate dehydrogenase (2-methylpropanoyl-transferring)] phosphate (MNXM92055; keggC:C01308), C4H7N2O6P*2, charge 0, SMILES [*]NC(=O)[C@H](COP(=O)(O)O)NC([*])=O
EC numbers: 2.7.11.4 ([3-methyl-2-oxobutanoate dehydrogenase (acetyl-transferring)] kinase)

The same reaction in each source database:
- KEGG R03516 (ATP:[3-methyl-2-oxobutanoate dehydrogenase (lipoamide)] phosphotransferase): ATP + [3-Methyl-2-oxobutanoate dehydrogenase (2-methylpropanoyl-transferring)] <=> ADP + [3-Methyl-2-oxobutanoate dehydrogenase (2-methylpropanoyl-transferring)] phosphate
- SABIO-RK 3304: ATP + [3-Methyl-2-oxobutanoate dehydrogenase (lipoamide)] = ADP + [3-Methyl-2-oxobutanoate dehydrogenase (lipoamide)] phosphate
- ModelSEED rxn06399 (ATP:[3-methyl-2-oxobutanoate dehydrogenase (lipoamide)] phosphotransferase; ATP:[3-methyl-2-oxobutanoate dehydrogenase (lipoamide)]; R03516): ATP + [3-Methyl-2-oxobutanoate dehydrogenase (lipoamide)] = ADP + H+ + [3-Methyl-2-oxobutanoate dehydrogenase (lipoamide)] phosphate
